# type 2
Organism: Homo sapiens
Source: ICELLNET complex, subfamily

Members (38):
CD93, IFNA10, IFNA13, IFNA14, IFNA16, IFNA17, IFNA2, IFNA21, IFNA4, IFNA5, IFNA6, IFNA7, IFNA8, IFNAR1, IFNAR2, IFNB1, IFNE, IFNG, IFNGR1, IFNGR2, IFNK, IFNL1, IFNL2, IFNL3, IFNLR1, IFNW1, IL10, IL10RA, IL10RB, IL19, IL20, IL20RA, IL20RB, IL22, IL22RA1, IL22RA2, IL24, IL26